Drug: Insulin glulisine (USAN/INN)
KEGG drug D04540
Also called: Insulin glulisine (genetical recombination) (JAN); Apidra (TN)

## Properties
* Formula: C258H384N64O78S6
* Exact mass: 5818.6373
* Mol weight: 5822.59
* Type: Peptide
* Sequence: (A chain) Gly Ile Val Glu Gln Cys Cys Thr Ser Ile Cys Ser Leu Tyr Gln Leu Glu Asn Tyr Cys Asn (B chain) Phe Val Lys Gln His Leu Cys Gly Ser His Leu Val Glu Ala Leu Tyr Leu Val Cys Gly Glu Arg Gly Phe Phe Tyr Thr Pro Glu Thr (Disulfide bridge: A6-A11, A7-B7, A20-B19)

## Efficacy
* Antidiabetic, Insulin receptor agonist

## Diseases
* Diabetes mellitus

## Targets
* INSR (CD220)

## Pathways of the targets
* Insulin signaling pathway (hsa04910)
* Type II diabetes mellitus (hsa04930)

## Interactions
* CYP induction: CYP1A2

## Class
* Antidiabetic agent
* DG01636  Insulin preparation
* DG01796  Insulin analog, fast-acting
* Metabolizing enzyme inducer
* DG01637  CYP1A2 inducer

## Classification
* Anatomical Therapeutic Chemical (ATC) classification > A ALIMENTARY TRACT AND METABOLISM > A10 DRUGS USED IN DIABETES > A10A INSULINS AND ANALOGUES > A10AB Insulins and analogues for injection, fast-acting > A10AB06 Insulin glulisine
* USP drug classification > Blood Glucose Regulators > Insulins > Insulin, Rapid-acting > Insulin Glulisine, Human
* Therapeutic category of drugs in Japan > 2  Agents affecting individual organs > 24  Hormones > 249  Miscellaneous > 2492  Pancreatic hormones
* Drug groups > Antidiabetic agent > DG01636  Insulin preparation > DG01796  Insulin analog, fast-acting
* Drug groups > Metabolizing enzyme inducer > DG01637  CYP1A2 inducer
* Target-based classification of drugs > Protein kinases > Receptor tyrosine kinases (RTK) > INSR family > INSR (CD220)
* New drug approvals in the USA [br08319.html] > New molecular entities and new therapeutic biological products
* New drug approvals in Europe [br08329.html] > European public assessment reports (EPAR) authorised medicine
* New drug approvals in Japan [br08318.html] > Drugs with new active ingredients
* New drug approvals in the USA, Europe and Japan [br08328.html] > Approval dates by FDA, EMA and PMDA
* Drug metabolizing enzymes and transporters [br08309.html] > Drug metabolizing enzymes

## Comment
* Insulin analog
* Treatment of type 1 and type 2 diabetes
* Therapeutic category: 2492
* ATC code: A10AB06
* Product: D04540<JP/US>

## Cross-references
* CAS: 207748-29-6
* PubChem: 47206386
